A KEGG ortholog group

Pathways:
Two-component system (map02020)
Bacterial chemotaxis (map02030)

Functional classification:
KEGG Orthology (KO) > Brite Hierarchies > Protein families: signaling and cellular processes > Bacterial motility proteins
Bacterial motility proteins > Flagellar system > Chemotaxis proteins > MCPs

The ortholog described above: methyl-accepting chemotaxis protein
KEGG ortholog K03406
Symbol: mcp

Genes in model organisms:
Bacillus subtilis subsp. subtilis 168: tlpC, mcpC, yoaH, tlpB, mcpA, tlpA, mcpB, yvaQ
Pseudomonas aeruginosa PAO1: aer2, cttP, PA1251, bdlA, PA1608, PA1646, PA1930, PA2561, PA2573, PA2652, PA2654, PA2920, PA4290, pctC, pctA, pctB, PA4520, PA4633, PA4915, PA5072

Cross-references:
COG: COG0840
